ModelSEED biochemistry: EC 1.2.98

2 reactions.

H2O + FAD + 2-hydroxy-3-oxopropanoyl-ACP <=> H+ + FADH2 + Hydroxymalonyl-ACP
  unnamed reaction, rxn41821; EC 1.2.98.-; MetaCyc RXN-16916
H2O + 2 Formaldehyde => Formate + H+ + Methanol
  Formaldehyde:formaldehyde oxidoreductase, rxn00435; EC 1.2.98.1, 1.2.99.4; KEGG R00614; MetaCyc RXN-11453; Rhea 19221, 19222, 19223, 19224; also called aldehyde dismutase; cannizzanase; formaldehyde dismutase